Type: phenotype
Organism: Homo sapiens

Curated causal relations that act on it:
NFE2L2 (Nuclear factor erythroid 2-related factor 2) up-regulates [this phenotype] (indirect).
  Evidence (PMID 22789539; Homo sapiens, A-549 cell): Nrf2 promotes purine nucleotide synthesis and glutamine use in proliferating cells

PPAT (Amidophosphoribosyltransferase) up-regulates the activity of [this phenotype] (indirect).
  Evidence (PMID 28029518; Homo sapiens): The first reaction in the de novo purine biosynthetic pathway is the conversion of PRPP to 5-phosphoribosylamine (PRA) by PRPP amidotransferase (PPAT) and is presumed to be rate-limiting.

TYMS (Thymidylate synthase) up-regulates [this phenotype].
  Evidence (PMID 21876188; Homo sapiens): In this pathway, 5,10-methyleneTHF, a one-carbon donor, is generated from serine by SHMT and used for the conversion of dUMP to dTMP in a reaction catalyzed by TYMS.

Regulated entity: Purine_biosynthesis
Identifier: SIGNOR-PH186